A KEGG ortholog group

[Pathways]
* Cushing syndrome (map04934)

[Diseases]
* Cushing syndrome (H01431)
* Bilateral macronodular adrenal hyperplasia (H02049)

The ortholog described above: armadillo repeat-containing protein 5
KEGG ortholog K22499
Symbol: ARMC5

[Genes in model organisms]
* Homo sapiens (human): ARMC5
* Mus musculus (house mouse): Armc5
* Rattus norvegicus (rat): Armc5
* Danio rerio (zebrafish): armc5

[References]
* Assie G et al. ARMC5 mutations in macronodular adrenal hyperplasia with Cushing's syndrome. N Engl J Med 369:2105-14 (2013) doi:10.1056/NEJMoa1304603
